One subsystem of Yilmaz2016 - Genome scale metabolic model - Caenorhabditis elegans (iCEL1273) (BioModels MODEL1604210000), a genome-scale metabolic model of Caenorhabditis elegans: 4 reactions and 2 genes.

- O-Acetyl-ADP-ribose + H2O <-> ADPribose + Acetate + H+ in the cytosol. O-acetyl-ADP-ribose deacetylase, encoded by B0035.3.
- 3 S-Adenosyl-L-methionine + Peptide 2-(3-carboxy-3-aminopropyl)-L-histidine <-> 3 S-Adenosyl-L-homocysteine + Peptide diphthine + 3 H+ in the cytosol. S-adenosyl-L-methionine:2-(3-carboxy-3-aminopropyl)-L-histidine-[translation elongation factor 2] methyltransferase, encoded by dph-5 [B0491.7].
Boundary reactions, cytosol, leaves the system: Peptide 2-(3-carboxy-3-aminopropyl)-L-histidine; Peptide diphthine.

Genes: B0035.3, dph-5

Subsystem: Protein modification